Organisms with evidence: Pseudoalteromonas translucida TAC125, Rattus norvegicus, Sus scrofa, Panicum miliaceum, Methanocaldococcus jannaschii, Saccharomyces cerevisiae, Homo sapiens, Saccharolobus solfataricus, Escherichia coli str. K-12 substr. MG1655
Source: MetaCyc

Reactions in order:
1. oxaloacetate + L-glutamate <=> L-aspartate + 2-oxoglutarate (EC 2.6.1.1)
   enzyme: aspartate aminotransferase [Pseudoalteromonas haloplanktis], encoded by aspC (Q3IED5)
   enzyme: aspartate transaminase [Rattus norvegicus], encoded by Got1 (P13221)
   enzyme: aspartate aminotransferase [Sus scrofa], encoded by GOT1 (P00503); cofactors: pyridoxal 5'-phosphate; inhibited by glutarate, maleate, succinate, adipate; located in cytosol
   enzyme: aspartate transaminase [Panicum miliaceum], encoded by AAT3 (Q43305); located in mitochondrion
   enzyme: aspartate aminotransferase [Methanocaldococcus jannaschii], encoded by serC (MJ0959)
   enzyme: aspartate aminotransferase [Saccharomyces cerevisiae], encoded by AAT2 (YLR027C); cofactors: pyridoxal 5'-phosphate
   enzyme: aspartate aminotransferase [Homo sapiens], encoded by GOT1 (P17174); located in cytosol
   enzyme: aspartate aminotransferase [Sulfolobus solfataricus], encoded by aspB-2 (SSO0897); cofactors: pyridoxal 5'-phosphate; inhibited by sodium tetrahydridoborate
   enzyme: aspartate transaminase [Escherichia coli], encoded by aspC (b0928); cofactors: pyridoxal 5'-phosphate; inhibited by (S)-4-amino-4,5-dihydro-2-thiophenecarboxylate, maleate (competitive), 2-methylaspartate (allosteric); located in cytosol
   enzyme: aspartate aminotransferase, gene not recorded
2. L-aspartate <=> ammonium + fumarate (EC 4.3.1.1)
   enzyme: aspartate ammonia-lyase [Escherichia coli], encoded by aspA (b4139); cofactors: Mg2+; activated by D-aspartate, L-aspartate, 2-methylaspartate; inhibited by S-2,3-dicarboxyaziridine, 2-amino-3-phosphonopropanoate (competitive), p-hydroxymercuribenzoate, diethylpyrocarbonate, O-phospho-D-serine (competitive), (R)-malate (competitive), 5,5'-dithio-bis-2-nitrobenzoate, diphosphate, citrate, EDTA, propan-1-ol; located in cytosol

Genes (8): aspC, Got1, GOT1, AAT3, serC, AAT2, aspB-2, aspA

Pathway name: L-glutamate degradation II

Identifier: GLUTDEG-PWY
Synonyms: L-glutamate - L-aspartate pathway; L-aspartate degradation
Pathway class: L-glutamate Degradation
Part of: superpathway of L-aspartate and L-asparagine biosynthesis
Linked pathways: fumarate -> TCA cycle I (prokaryotic)
Expected taxonomic range: Bacteria
